Folivory elicits a strong defense reaction in Catharanthus roseus: metabolomic and transcriptomic analyses reveal distinct local and systemic responses
Folivory elicits a strong defense reaction in Catharanthus roseus: metabolomic and transcriptomic analyses reveal distinct local and systemic responses. Thomas Dugé de Bernonville, et al. Sci Rep. 2017;7:40453. PMC5240345, F1

Simplified representation of the MIA biosynthesis in C. roseus leaves highlighting the cellular organization of the pathway in internal phloem associated parenchyma (blue rectangles), epidermis (pink rectangles), laticifers/idioblastes (yellow rectangles). Known single enzymatic steps are indicated by grey/red arrowheads and abbreviation of enzyme names. Broken grey/red arrows indicate unknown enzymatic steps. Conversion of tabersonine may occur in two ways to generate vindorosine (red arrows) or vindoline (grey). MEP, methyl-D-erythritol phosphate; GPPS, geranyl diphosphate synthase; GES, geraniol synthase; G10H, geraniol 10-hydroxylase; 10HGO, 10-hydroxygeraniol oxidoreductase; IO, iridoid oxidase; IS, iridoid synthase; 7DLGT, 7-deoxyloganetic acid glucosyltransferase; 7DLH, 7-deoxyloganic acid 7-hydroxylase; LAMT, loganic acid O-methyltransferase; SLS, secologanin synthase; TDC, tryptophan decarboxylase; STR, strictosidine synthase; SGD, strictosidine β-glucosidase; T16H2, tabersonine 16-hydroxylase 2; 16OMT, 16-hydroxytabersonine O-methyltransferase; T3O, tabersonine 3-oxidase; T3R, tabersonine 3-reductase; NMT, 16-methoxy-2,3-dihydrotabersonine N-methyltransferase; D4H, desacetoxyvindoline 4-hydroxylase; DAT, deacetylvindoline 4-O-acetyltransferase.
